Curated chemical-gene interactions, Comparative Toxicogenomics Database
Organism: Rattus norvegicus

The compound results in decreased expression of protein:
- Plcg1 (PMID 16973916)

Interactions in context:
- the compound inhibits the reaction [[cirazoline results in increased activity of ADRA1A protein] which results in increased transport of Glucose] (PMID 15550506)
- the compound inhibits the reaction [AGT protein affects the localization of Calcium] (PMID 21613610)
- the compound inhibits the reaction [Brimonidine Tartrate promotes the reaction [AGT protein results in increased abundance of Superoxides]] (PMID 18250367)
- the compound inhibits the reaction [Brimonidine Tartrate promotes the reaction [AGT protein results in increased expression of RHOA protein]] (PMID 18250367)
- the compound inhibits the reaction [Methacholine Chloride affects the reaction [CACNA1E protein results in increased transport of Barium]] (PMID 12663092)
- the compound inhibits the reaction [SK&F 83959 promotes the reaction [CAMK2A protein binds to DRD3 protein]] (PMID 19217379)
- the compound inhibits the reaction [Epinephrine results in increased phosphorylation of CREB1 protein] (PMID 17680988)
- the compound inhibits the reaction [Methamphetamine results in increased expression of DLG4 protein] (PMID 33421459)
- the compound inhibits the reaction [[EDN1 protein binds to and results in increased activity of EDNRB protein] which results in increased activity of NOS1 protein] (PMID 15245872)
- the compound inhibits the reaction [EDN1 protein results in increased secretion of Norepinephrine] (PMID 14759557)
- the compound inhibits the reaction [[EDN3 protein binds to and results in increased activity of EDNRB protein] which results in increased activity of NOS1 protein] (PMID 15245872)
- the compound inhibits the reaction [EDN3 protein results in increased secretion of Norepinephrine] (PMID 14759557)
- the compound inhibits the reaction [Norepinephrine results in increased expression of FOS mRNA] (PMID 19225867)
- the compound inhibits the reaction [diphenylditelluride results in increased phosphorylation of GFAP protein] (PMID 21879721)
- the compound inhibits the reaction [Norepinephrine results in increased expression of JUN mRNA] (PMID 19225867)
- the compound inhibits the reaction [KNG1 protein inhibits the reaction [Potassium Chloride results in increased secretion of TAC1 protein]] (PMID 16696851)
- the compound inhibits the reaction [KNG1 protein results in increased susceptibility to Capsaicin] (PMID 17324588)
- the compound inhibits the reaction [Estradiol results in increased activity of MAPK1 protein] (PMID 16713447)
- the compound inhibits the reaction [Estradiol results in increased activity of MAPK3 protein] (PMID 16713447)
- the compound inhibits the reaction [diphenylditelluride results in increased phosphorylation of NEFL protein] (PMID 21879721)
- the compound inhibits the reaction [diphenylditelluride results in increased phosphorylation of NEFM protein] (PMID 21879721)
- the compound inhibits the reaction [Norepinephrine results in increased expression of NPPA mRNA] (PMID 15240149, 16714034)
- the compound inhibits the reaction [Norepinephrine results in increased expression of PLCB1 mRNA] (PMID 16714034)
- the compound inhibits the reaction [Norepinephrine results in increased expression of PLCB1 protein] (PMID 16714034)
- the compound inhibits the reaction [Norepinephrine results in increased expression of PLCB3 mRNA] (PMID 16714034)
- the compound inhibits the reaction [Norepinephrine results in increased expression of PLCB3 protein] (PMID 16714034)
- the compound inhibits the reaction [Norepinephrine results in increased expression of PLCD1 mRNA] (PMID 16714034)
- the compound inhibits the reaction [Norepinephrine results in increased expression of PLCD1 protein] (PMID 16714034)
- the compound inhibits the reaction [Norepinephrine results in increased expression of PLCG1 mRNA] (PMID 16714034)
- the compound inhibits the reaction [Norepinephrine results in increased expression of PLCG1 protein] (PMID 16714034)
- [the compound results in decreased expression of PLCG1 protein] which results in decreased abundance of Inositol 1,4,5-Trisphosphate (PMID 16973916)
- the compound inhibits the reaction [Chloroquine affects the localization of SLC2A4 protein] (PMID 27160165)
- the compound inhibits the reaction [25-hydroxyprotopanaxadiol results in increased phosphorylation of STK11 protein] (PMID 33676887)
- the compound inhibits the reaction [Methamphetamine results in increased expression of SYP protein] (PMID 33421459)
- the compound inhibits the reaction [GR 73632 promotes the reaction [Capsaicin results in increased secretion of TAC1 protein]] (PMID 18809416)
- the compound inhibits the reaction [GR 73632 results in increased phosphorylation of TRPV1 protein] (PMID 18809416)
- the compound inhibits the reaction [Lidocaine results in increased activity of TRPV1 protein] (PMID 18172555)
- the compound inhibits the reaction [diphenylditelluride results in increased phosphorylation of VIM protein] (PMID 21879721)

Effects on cell and tissue processes:
- the compound inhibits the reaction [Roxarsone results in increased angiogenesis], in Aorta, Endothelial Cells, Cells, Cultured (PMID 30028964)
- the compound results in decreased angiogenesis, in Aorta, Endothelial Cells, Cells, Cultured (PMID 30028964)
- the compound affects the reaction [Dexamethasone results in increased cell death], in Muscle, Skeletal, Cells, Cultured (PMID 12953835)
- the compound inhibits the reaction [Roxarsone results in increased cell growth], in Aorta, Endothelial Cells, Cells, Cultured (PMID 30028964)
- the compound results in decreased cell growth, in Aorta, Endothelial Cells, Cells, Cultured (PMID 30028964)
- the compound inhibits the reaction [Roxarsone results in increased cell population proliferation], in Aorta, Endothelial Cells, Cells, Cultured (PMID 30028964)
- the compound results in decreased cell population proliferation, in Aorta, Endothelial Cells, Cells, Cultured (PMID 30028964)
- [the compound results in decreased expression of PLCG1 protein] which results in increased negative regulation of epithelial cell migration, in Epithelial Cells, Cell Line (PMID 16973916)
- the compound inhibits the reaction [bisphenol A results in increased positive regulation of calcium ion import across plasma membrane], in Testis (PMID 29476780)
- the compound inhibits the reaction [Epinephrine results in increased positive regulation of CREB transcription factor activity], in PC12 Cells (PMID 17680988)
- the compound inhibits the reaction [Acetylcholine results in increased positive regulation of vasoconstriction], in Umbilical Veins (PMID 27421582)
- the compound inhibits the reaction [Roxarsone results in increased wound healing, spreading of cells], in Aorta, Endothelial Cells, Cells, Cultured (PMID 30028964)
- the compound results in decreased wound healing, spreading of cells, in Aorta, Endothelial Cells, Cells, Cultured (PMID 30028964)

Compound: 1-(6-((3-methoxyestra-1,3,5(10)-trien-17-yl)amino)hexyl)-1H-pyrrole-2,5-dione (MeSH C060229)
